Organism: Streptomyces anulatus (Streptomyces chrysomallus)

Member: 3-hydroxy-4-methylanthranilate adenylyltransferase, gene acmA, UniProt P80435, EC 2.7.7.97
  3-hydroxy-4-methylanthranilate + ATP + H(+) = 3-hydroxy-4-methylanthranilyl-5'-AMP + diphosphate [RHEA:24980] PMID:10212227, PMID:1318300
  Location: Cytoplasm
  Evidence for the pathway: experimental (PMID:10212227, PMID:1318300)
Member: 4-methyl-3-hydroxyanthranilic acid carrier protein, gene acmD, UniProt D6R237
  Function: Involved in the biosynthesis of actinomycin (PubMed:10212227). Acts as a carrier in the transfer and thioesterification of 4-methyl-3-hydroxyanthranilic acid (4-MHA) (PubMed:10212227).
  Evidence for the pathway: experimental (PMID:10212227)

Pathway: Antibiotic biosynthesis in Streptomyces anulatus (Streptomyces chrysomallus).
